Organism: Mycobacterium tuberculosis (strain ATCC 25618 / H37Rv)

Member: Thymidylate synthase ThyA, gene thyA (Rv2764c), UniProt P9WFR9, EC 2.1.1.45
  dUMP + (6R)-5,10-methylene-5,6,7,8-tetrahydrofolate = 7,8-dihydrofolate + dTMP [RHEA:12104] PMID:18493582
  Regulation: Is potently inhibited by 5-fluoro-2'-deoxyuridine 5'-monophosphate (FdUMP), and by the folate-based 1843U89.
  Location: Cytoplasm
  Evidence for the pathway: by sequence model
Member: Flavin-dependent thymidylate synthase, gene thyX (Rv2754c), UniProt P9WG57, EC 2.1.1.148
  dUMP + (6R)-5,10-methylene-5,6,7,8-tetrahydrofolate + NADPH + H(+) = dTMP + (6S)-5,6,7,8-tetrahydrofolate + NADP(+) [RHEA:29043] PMID:18493582
  Cofactors: FAD
  Regulation: Is potently inhibited by 5-fluoro-2'-deoxyuridine 5'-monophosphate (FdUMP), but in contrast to ThyA, is not inhibited by the folate-based 1843U89 (PubMed:18493582). A 5-alkynyl dUMP analog has been shown to highly inhibit ThyX (IC(50) value of 0.91 uM), while lacking activity against the classical mycobacterial thymidylate synthase ThyA, and therefore is a selective mycobacterial FDTS inhibitor (PubMed:21657202).
  Function: Catalyzes the reductive methylation of 2'-deoxyuridine-5'-monophosphate (dUMP) to 2'-deoxythymidine-5'-monophosphate (dTMP) while utilizing 5,10-methylenetetrahydrofolate (mTHF) as the methyl donor, and NADPH and FADH(2) as the reductant (PubMed:18493582). Is essential for growth of the pathogen on solid media in vitro; the essential function is something other than dTMP synthase (PubMed:12657046, PubMed:22034487).
  Evidence for the pathway: by sequence model
Member: Thymidylate kinase, gene tmk (Rv3247c), UniProt P9WKE1, EC 2.7.4.9
  dTMP + ATP = dTDP + ADP [RHEA:13517] PMID:11369858
  Cofactors: Mg(2+)
  Regulation: Competitively inhibited at the phosphate acceptor site by 3'-azido-3'-deoxythymidine monophosphate (AZT-MP) (in contrast to other TMPKs such as E.coli, in which it is a good substrate). Inhibition seems to result from the impossibility of magnesium binding.

Pathway: dTTP biosynthesis (pyrimidine metabolism) in Mycobacterium tuberculosis (strain ATCC 25618 / H37Rv).
